Reactions and enzymes of one metabolic pathway
- undecaprenyldiphospho-muramoylpentapeptide beta-N-acetylglucosaminyltransferase (EC 2.4.1.227) [Escherichia coli K-12 murG; Bacillus subtilis subsp. subtilis str. 168 murG]: UDP-N-acetyl-alpha-D-glucosamine + Mur2Ac(oyl-L-Ala-gamma-D-Glu-L-Lys-D-Ala-D-Ala)-diphosphoundecaprenol = UDP + beta-D-GlcNAc-(1->4)-Mur2Ac(oyl-L-Ala-gamma-D-Glu-L-Lys-D-Ala-D-Ala)-diphosphoundecaprenol
   note: natural substrates
   ids: KEGG R05662,R06173; MetaCyc RXN-22615,RXN-8976; BRENDA BR44201,BS378301
- phospho-N-acetylmuramoyl-pentapeptide-transferase (EC 2.7.8.13) [Escherichia coli K-12 mraY; Bacillus subtilis subsp. subtilis str. 168 mraY]: UDP-Mur2Ac(oyl-L-Ala-gamma-D-Glu-L-Lys-D-Ala-D-Ala) + undecaprenyl phosphate = UMP + Mur2Ac(oyl-L-Ala-gamma-D-Glu-L-Lys-D-Ala-D-Ala)-diphosphoundecaprenol
   note: natural substrates
   ids: KEGG R05629; MetaCyc RXN-8975; SABIO-RK 5227; BRENDA BR48088,BS402198
-  (EC 6.3.5); lipid II isoglutaminyl synthase (glutamine-hydrolysing) (EC 6.3.5.13): Undecaprenyl-diphospho-N-acetylmuramoyl-(N-acetylglucosamine)-L-alanyl-gamma-D-glutamyl-L-lysyl-D-alanyl-D-alanine + L-Glutamine + ATP + H2O <=> Undecaprenyl-diphospho-N-acetylmuramoyl-(N-acetylglucosamine)-L-alanyl-D-isoglutaminyl-L-lysyl-D-alanyl-D-alanine + L-Glutamate + ADP + Orthophosphate
   note: NH3 can act instead of L-glutamine (see R05030); natural substrates
   ids: KEGG R08855; MetaCyc RXN-20088
- serine-type D-Ala-D-Ala carboxypeptidase (EC 3.4.16.4) [Escherichia coli K-12 dacA, dacB, dacC, dacD, ftsI, mrdA, mrcA, mrcB, yfeW; Bacillus subtilis subsp. subtilis str. 168 dacA, dacB, dacC, dacF, pbpA, pbpB, ponA, pbpC, pbpD, pbpF, pbpG, pbpH]: nascent peptidoglycan (E. faeciums) + peptidoglycan internal segment (E. faecium, tetrapeptide) + H+ = peptidoglycan with D,D cross-links (Enterococcus faecium) + D-alanine
   note: natural substrates, generic
   ids: MetaCyc RXN-11351
- peptidoglycan glycosyltransferase (EC 2.4.1.129): Und-PP-[beta-D-GlcNAc-(1rarr4)]-MurNAc-L-Ala-gamma-D-iGln-(6-N-beta-D-Asn)-L-Lys-D-Ala-D-Ala = H+ + nascent peptidoglycan dimer (E. faeciums) + di-trans,octa-cis-undecaprenyl diphosphate
   note: natural substrates
   ids: MetaCyc RXN-11350
- peptidoglycan glycosyltransferase (EC 2.4.1.129): Und-PP-[beta-D-GlcNAc-(1rarr4)]-MurNAc-L-Ala-gamma-D-iGln-(6-N-beta-D-Asn)-L-Lys-D-Ala-D-Ala + nascent peptidoglycan (E. faeciums) = nascent peptidoglycan (E. faeciums) + di-trans,octa-cis-undecaprenyl diphosphate + H+
   note: natural substrates
   ids: MetaCyc RXN-22557
- no enzyme assigned: Und-PP-[beta-D-GlcNAc-(1rarr4)]-MurNAc-L-Ala-gamma-D-iGln-(6-N-beta-D-Asn)-L-Lys-D-Ala-D-Ala + H+ = Und-PP-[beta-D-GlcNAc-(1rarr4)]-MurNAc-L-Ala-gamma-D-iGln-(6-N-beta-D-Asn)-L-Lys-D-Ala-D-Ala + H+
   note: This reaction represents (imperfectly) lipid II flippase activity - the PMF dependent movement or 'flipping' of lipid II from the inner leaflet of a bilayer membrane to the outer leaflet.; natural substrates
   ids: MetaCyc TRANS-RXN-486
Gene names in square brackets are Swiss-Prot proteins with that EC number.

Pathway: peptidoglycan biosynthesis IV (Enterococcus faecium) (MetaCyc pathway; reactions matched in BKMS-react)